EGF: pathway-derived functional interactions
Reactome functional interaction network. Organism: Homo sapiens.

- EGF acts on [activation, catalysis] HRAS, KRAS, NRAS.
- EGF acts on [activation, same complex, shared input] JAK2, PIK3CA, PIK3R1, RHOA, SHC1, SOS1.
- EGF acts on [activation, same reaction] ITGA6, ITGB4.
- EGF acts on [activation] ABI1, ARF4, ARF6, CALM3, CAV1, CYTH2, EPS8, GSN, IPCEF1, MTOR, PIP5K1C, PPP2CA, PPP2R1A, PPP2R2A, RAC1, SLC9A1, STAT1, STAT3, USP6NL.
- EGF acts on [catalysis, inhibition, same complex, same reaction, shared input] ERBB2.
- EGF acts on [catalysis, inhibition, same complex, shared input] CDC37, HSP90AA1.
- EGF acts on [catalysis, same complex, shared input] CSK.
- EGF acts on [catalysis] PAG1, PXN.
- EGF acts on and is acted on by [activation, catalysis, same complex, same reaction, shared input] EGFR.
- EGF acts on and is acted on by [activation, catalysis, same complex, shared input] CBL.
- EGF acts on and is acted on by [activation, catalysis] SRC.
- EGF acts on and is acted on by [activation, same complex, shared input] EPS15, PTPN11.
- EGF acts on and is acted on by [activation] PTPN1, PTPN6, UBE2D1, UBE2D2, UBE2D3.
- EGF acts on and is inhibited (-) by [activation, catalysis, inhibition, same complex, shared input] SPRY1, SPRY2.
- EGF acts on and is inhibited (-) by [activation, inhibition, same complex, same reaction, shared input] GRB2.
- EGF acts on and is inhibited (-) by [activation, inhibition] CDH1, CTNNA1, CTNNB1, CTNND1, SPRY4.
- EGF inhibits (-) and is acted on by [activation, inhibition] SMPD1, SMPD3.
- EGF is acted on by [activation, catalysis] ADAM12.
- EGF is acted on by [activation, same complex, shared input] AMPH, EPN1, HGS, RAB5A, SH3GL2, SH3KBP1, SYNJ1.
- EGF is acted on by [activation, same reaction] PRKCA.
- EGF is acted on by [activation] AAMP, BLK, CBLB, CHMP3, DNM1, EDN1, EDNRA, FAM83B, FGR, FYN, HCK, IL1RAP, IL1RL1, IL33, IRAK1, IRAK4, ITGA1, ITGB1, LCK, LYN, MAPK1, MAPK3, MYD88, PRKCB, PTPN2, STAMBP, TRAF6, TSG101, USP8, YES1, ZFYVE28.
- EGF is acted on by [catalysis] ADAM10, ADAM17, PTPN3.
- EGF is functionally linked, without direction, to [catalysis, inhibition, same complex, shared input] RPS27A, UBA52, UBB, UBC.
- EGF is functionally linked, without direction, to [catalysis, inhibition] PTPN12.
- EGF is functionally linked, without direction, to [same complex, same reaction, shared input] GAB1.
- EGF is functionally linked, without direction, to [same complex, shared input] AAK1, ACTR2, ACTR3, AP2A1, AP2A2, AP2B1, AP2M1, AP2S1, ARHGEF7, ARPC1A, ARPC2, ARPC3, ARPC4, ARPC5, BIN1, BTC, CDC42, CLTA, CLTB, CLTC, CLTCL1, CTTN, DIAPH1, DNAJC6, DNM2, EPN2, EPS15L1, ERBB3, ERBB4, EREG, FCHO1, FCHO2, FNBP1, FNBP1L, GAK, GAPVD1, GNAI1, GNAI3, HBEGF, HIP1, HIP1R, HSPA8, IQSEC1, ITSN1, MATK, MEMO1, NCK1, NCK2, NECAP1, NOTCH3, NRG1, NRG4, OCRL, PACSIN2, PAK1, PDGFRA, PIK3C2A, PLCG1, PTK2, PTK6, PTPN18, RASA1, REPS1, SGIP1, SNX9, STAM, STAM2, SYNJ2, TRIP10, WASL.
- EGF is functionally linked, without direction, to [same complex] REPS2.
- EGF is functionally linked, without direction, to [same reaction] ELK1, FGF10, FGF7, SRF.
- EGF is inhibited by (-) [inhibition, shared input] ERBIN.
- EGF is inhibited by (-) [inhibition] LRIG1, PTPRK.